Pathway figure: The master clock in the suprachiasmatic nucleus (SCN) controls the timing of the sleep–wake cycle as well as promotes arousal, REM sleep, and sleep consolidation
Paper: Jet lag syndrome: circadian organization, pathophysiology, and management strategies. Andrew M Vosko, et al. Nat Sci Sleep. 2010;2:187-198. PMC3630947, Figure 1
Automatic matches of the figure's words to Homo sapiens gene names (unchecked): OPN4, REM1, TNFSF14

Caption: The master clock in the suprachiasmatic nucleus (SCN) controls the timing of the sleep–wake cycle as well as promotes arousal, REM sleep, and sleep consolidation. Light resets the oscillations in the SCN through a mechanism involving melanopsin-containing retinal ganglion cells that project directly to the SCN via the retino-hypothalamic tract. Through an indirect pathway, circadian information reaches the pineal gland where the hormone melatonin is produced, which also can shift the phase of oscillations in the SCN. Both melatonin and neural information from retinal ganglion cells can also directly act on the sleep–wake system itself. Thus, light input and the circadian system work together to modulate properties of the sleep–wake cycle. The thin, dotted arrows represent the input pathways directly connected to the oscillatory central pacemaker in the SCN (denoted by rotating arrows). Bold-dashed arrows represent the different output pathways affecting the sleep–wake cycle. Both light and melatonin comprise aspects of the central circadian input pathway as well as the output signal controlling sleep–wake behavior.
